Pathway: D-galactose 6-phosphate degradation
Organism: Staphylococcus aureus

Class: Carbohydrate metabolism

Sub-pathway: D-tagatose 6-phosphate from D-galactose 6-phosphate
Step 1 of 1: Galactose-6-phosphate isomerase subunit LacA, gene lacA, UniProt P0C1R5, EC 5.3.1.26
  aldehydo-D-galactose 6-phosphate = keto-D-tagatose 6-phosphate [RHEA:13033]
  Evidence for the pathway: by sequence model
Step 1 of 1: Galactose-6-phosphate isomerase subunit LacB, gene lacB, UniProt P0C1R6, EC 5.3.1.26
  aldehydo-D-galactose 6-phosphate = keto-D-tagatose 6-phosphate [RHEA:13033]
  Evidence for the pathway: by sequence model
